A KEGG ortholog group

## Pathways
* Spliceosome (map03040)

## Diseases
* ReNU syndrome (H02804)

## Functional classification
* KEGG Orthology (KO) > Brite Hierarchies > Protein families: genetic information processing > Spliceosome
* KEGG Orthology (KO) > Brite Hierarchies > RNA family > Non-coding RNAs
* Spliceosome > Splicing related RNAs
* Non-coding RNAs > Small non-coding RNA > Small nuclear RNA

Name of this ortholog: U4 spliceosomal RNA
KEGG ortholog K14278
Symbol: U4snRNA

## Genes in model organisms
* Homo sapiens (human): 124900516, 124901224, 124901863, RNU4-2, RNU4-1
* Mus musculus (house mouse): Gm25135, Gm22005, Gm24407, Gm24265
* Drosophila melanogaster (fruit fly): snRNA:U4:39B, snRNA:U4:38AB, snRNA:U4:25F
* Caenorhabditis elegans (nematode): C52E4.8, T11F9.16
* Saccharomyces cerevisiae (budding yeast): SNR14
* Arabidopsis thaliana (thale cress): U4.6, U4.10, U4.2, U4.5, U4.8, U4.7
* Rattus norvegicus (rat): 120093500, 120094965, 120095799, 120096084, Rnu4-1, 120096855, 120097288, 120097634, Rnu4-27-ps1, 120099547, 120102774, Rnu4-2, 120103370

## References
* Yu AT et al. Pseudouridines in spliceosomal snRNAs. Protein Cell 2:712-25 (2011) doi:10.1007/s13238-011-1087-1
* Hett A and West S. Inhibition of U4 snRNA in human cells causes the stable retention of polyadenylated pre-mRNA in the nucleus. PLoS One 9:e96174 (2014) doi:10.1371/journal.pone.0096174
